Pathway: L-methionine biosynthesis via salvage pathway
Organism: Verticillium alfalfae (strain VaMs.102 / ATCC MYA-4576 / FGSC 10136) (Verticillium wilt of alfalfa) (Verticillium albo-atrum)

Class: Amino-acid biosynthesis

Sub-pathway: L-methionine from S-methyl-5-thio-alpha-D-ribose 1-phosphate
Step 1 of 6: Methylthioribose-1-phosphate isomerase, gene MRI1, UniProt C9SB02, EC 5.3.1.23
  5-(methylsulfanyl)-alpha-D-ribose 1-phosphate = 5-(methylsulfanyl)-D-ribulose 1-phosphate [RHEA:19989]
  Location: Cytoplasm. Nucleus
  Function: Catalyzes the interconversion of methylthioribose-1-phosphate (MTR-1-P) into methylthioribulose-1-phosphate (MTRu-1-P).
  Evidence for the pathway: by sequence model
Step 3 of 6: Enolase-phosphatase E1, gene UTR4, UniProt C9SUS0, EC 3.1.3.77
  5-methylsulfanyl-2,3-dioxopentyl phosphate + H2O = 1,2-dihydroxy-5-(methylsulfanyl)pent-1-en-3-one + phosphate [RHEA:21700]
  Cofactors: Mg(2+)
  Location: Cytoplasm. Nucleus
  Evidence for the pathway: by sequence model
Step 4 of 6: Enolase-phosphatase E1, gene UTR4, UniProt C9SUS0, EC 3.1.3.77
  5-methylsulfanyl-2,3-dioxopentyl phosphate + H2O = 1,2-dihydroxy-5-(methylsulfanyl)pent-1-en-3-one + phosphate [RHEA:21700]
  Cofactors: Mg(2+)
  Location: Cytoplasm. Nucleus
  Function: Bifunctional enzyme that catalyzes the enolization of 2,3-diketo-5-methylthiopentyl-1-phosphate (DK-MTP-1-P) into the intermediate 2-hydroxy-3-keto-5-methylthiopentenyl-1-phosphate (HK-MTPenyl-1-P), which is then dephosphorylated to form the acireductone 1,2-dihydroxy-3-keto-5-methylthiopentene (DHK-MTPene).
  Evidence for the pathway: by sequence model
